Equation: carboxyspermidine + H(+) = spermidine + CO2
Left side:
- carboxyspermidine [carboxyspermidine(2+)]: CHEBI:65072; formula C8H21N3O2, charge 2; SMILES [NH3+]CCCC[NH2+]CC[C@H]([NH3+])C(=O)[O-]
- H(+) [hydron]: CHEBI:15378; formula H, charge 1; SMILES [H+]
Right side:
- spermidine [spermidine(3+)]: CHEBI:57834; formula C7H22N3, charge 3; SMILES [NH3+]CCCC[NH2+]CCC[NH3+]
- CO2 [carbon dioxide]: CHEBI:16526; formula CO2, charge 0; SMILES O=C=O
Reaction SMILES (left to right): [NH3+]CCCC[NH2+]CC[C@H]([NH3+])C(=O)[O-].[H+]>>[NH3+]CCCC[NH2+]CCC[NH3+].O=C=O
Status: approved, chemically balanced.

Enzymes curated in Swiss-Prot (6 proteins, 6 organisms):
- Campylobacter jejuni subsp. jejuni serotype O:6 (strain 81116 / NCTC 11828): nspC (A8FNH9; experimental; PMID:20534592)
- Vibrio alginolyticus: nspC (Q56575; experimental; PMID:1955861, PMID:7812450)
- Vibrio vulnificus (strain CMCP6): nspC (Q8D8D2; experimental; PMID:19196710)
- Herminiimonas arsenicoxydans: nspC (Q5QCP2; by similarity)
- Vibrio cholerae (strain MO10): nspC (C6YCI2; by similarity)
- Vibrio cholerae serotype O1 (strain ATCC 39315 / El Tor Inaba N16961): nspC (Q9KRL4; by similarity)

Literature: PMID:22025614, PMID:19196710, PMID:20534592

Enzyme classification: EC 4.1.1.96, carboxynorspermidine decarboxylase
Cross-references: MetaCyc RXN-11564; KEGG R09081
Rhea entry RHEA:34095.
